Reaction: L-aspartate + glyoxylate = glycine + oxaloacetate
Mass and charge balanced.
Compounds:
- L-aspartate (MNXM1364497; chebi:29991), C4H6NO4, charge -1, SMILES [NH3+][C@@H](CC(=O)[O-])C(=O)[O-]
- glyoxylate (MNXM69; chebi:36655), C2HO3, charge -1, SMILES O=CC(=O)[O-]
- glycine (MNXM29; chebi:57305), C2H5NO2, charge 0, SMILES [NH3+]CC(=O)[O-]
- oxaloacetate (MNXM46; chebi:16452), C4H2O5, charge -2, SMILES O=C([O-])CC(=O)C(=O)[O-]

The same reaction in each source database:
- KEGG: Glycine + Oxaloacetate <=> Glyoxylate + L-Aspartate
- MetaCyc: glycine + oxaloacetate <=> glyoxylate + L-aspartate
- Rhea: oxaloacetate + glycine = glyoxylate + L-aspartate
- ModelSEED: Oxaloacetate + Glycine = Glyoxalate + L-Aspartate

Names: glycine:oxaloacetate aminotransferase; Glycine:oxaloacetate aminotransferase; R00373; glycine-oxalacetate aminotransferase; glycine-oxaloacetate transaminase; glycine--oxaloacetate transaminase
EC numbers: 2.6.1.35 (glycine--oxaloacetate transaminase)
Source identifiers: KEGG R00373, MetaCyc 2.6.1.35-RXN, Rhea 17141, ModelSEED rxn00276
MetaNetX MNXR106494
